MNXR188698: Phosphoribosylamine---glycine ligase

Reaction: N(1)-(5-phospho-beta-D-ribosyl)glycinamide (MNXM1104522) + H(+) (MNXM1) + ADP (MNXM40333) + phosphate (MNXM9) = 5-phospho-beta-D-ribosylamine (MNXM1363982) + glycine (MNXM29) + ATP (MNXM3)
Mass and charge balanced.
EC numbers: 6.3.4.13 (phosphoribosylamine--glycine ligase)

The same reaction in each source database:
- BiGG PPRGL (Phosphoribosylamine---glycine ligase): ADP C10H12N5O10P2 + N1-(5-Phospho-D-ribosyl)glycinamide + 2 H+ + Phosphate = ATP C10H12N5O13P3 + Glycine + 5-Phospho-beta-D-ribosylamine
- BiGG PPRGLh (Phosphoribosylamine---glycine ligase, chloroplast): ADP C10H12N5O10P2 + N1-(5-Phospho-D-ribosyl)glycinamide + H+ + Phosphate = ATP C10H12N5O13P3 + Glycine + 5-Phospho-beta-D-ribosylamine
- BiGG PRAGSr (Phosphoribosylglycinamide synthase): ADP C10H12N5O10P2 + N1-(5-Phospho-D-ribosyl)glycinamide + H+ + Phosphate = ATP C10H12N5O13P3 + Glycine + 5-Phospho-beta-D-ribosylamine
- KEGG R04144 (5-phospho-D-ribosylamine:glycine ligase (ADP-forming)): ATP + 5-Phosphoribosylamine + Glycine <=> ADP + Orthophosphate + 5'-Phosphoribosylglycinamide
- MetaCyc GLYRIBONUCSYN-RXN: 5-phospho-beta-D-ribosylamine + ATP + glycine => H+ + ADP + phosphate + N1-(5-phospho-beta-D-ribosyl)glycinamide
- Rhea 17453: 5-phospho-beta-D-ribosylamine + glycine + ATP = N(1)-(5-phospho-beta-D-ribosyl)glycinamide + ADP + phosphate + H(+)
- ModelSEED rxn02895 (5-Phospho-D-ribosylamine:glycine ligase (ADP-forming); 2-amino-N-ribosylacetamide 5'-phosphate kinosynthase; 5'-phosphoribosylglycinamide synthetase; 5-phospho-D-ribosylamine:glycine ligase (ADP-forming); GAR; GAR synthetase; GARS; Glycinamide ribonucleotide synthetase; Phosphoribosylamine--glycine ligase; Phosphoribosylglycinamide synthetase; R04144; glycinamide ribonucleotide synthetase; glycineamide ribonucleotide synthetase; phosphoribosylamine--glycine ligase; phosphoribosylamine-glycine ligase; phosphoribosylglycinamide synthase; phosphoribosylglycinamide synthetase; phosphoribosylglycinamidesynthase; phosphoribosylglycineamide synthetase): ATP + Glycine + 5-Phosphoribosylamine = ADP + Phosphate + H+ + GAR
- ModelSEED rxn27916 (Phosphoribosylglycinamide synthetase; 2-amino-N-ribosylacetamide 5'-phosphate kinosynthase; 5'-phosphoribosylglycinamide synthetase; 5-Phospho-D-ribosylamine:glycine ligase (ADP-forming); 5-phospho-D-ribosylamine:glycine ligase (ADP-forming); GAR; GAR synthetase; GARS; GLYRIBONUCSYN-RXN.d; Glycinamide ribonucleotide synthetase; Phosphoribosylamine--glycine ligase; glycinamide ribonucleotide synthetase; glycineamide ribonucleotide synthetase; phosphoribosylamine--glycine ligase; phosphoribosylamine-glycine ligase; phosphoribosylglycinamide synthase; phosphoribosylglycinamide synthetase; phosphoribosylglycinamidesynthase; phosphoribosylglycineamide synthetase): ATP + Glycine + 5-Phosphoribosylamine = ADP + Phosphate + H+ + GAR
- VMH PRAGS: ATP + Glycine + 5-Phospho-beta-D-ribosylamine => h + ADP + hydrogenphosphate + N1-(5-Phospho-D-ribosyl)glycinamide
- VMH PRAGSr: ATP + Glycine + 5-Phospho-beta-D-ribosylamine => h + ADP + hydrogenphosphate + N1-(5-Phospho-D-ribosyl)glycinamide
